Reaction: S-Adenosyl-L-methionine + 3-Bromo-2-heptyl-1-hydroxy-4(1H)-quinolinone <-> H+ + S-Adenosyl-L-homocysteine + 3-Bromo-2-heptyl-1-methoxy-4(1H)-quinolinone (SABIO-RK)

Mycobacterium abscessus: 2-heptyl-1-hydroxyquinolin-4(1H)-one methyltransferase (EC 2.1.1.374), htm (B1MCE2). Source: Modification of the Pseudomonas aeruginosa toxin 2-heptyl-1-hydroxyquinolin-4(1H)-one and other secondary metabolites by methyltransferases from mycobacteria (PMID 33064871).
  - 3-Bromo-2-heptyl-1-hydroxy-4(1H)-quinolinone + S-Adenosyl-L-methionine => 3-Bromo-2-heptyl-1-methoxy-4(1H)-quinolinone + S-Adenosyl-L-homocysteine + H+
Mycobacterium tuberculosis: 2-heptyl-1-hydroxyquinolin-4(1H)-one methyltransferase (EC 2.1.1.374), htm (P9WKL5). Source: Modification of the Pseudomonas aeruginosa toxin 2-heptyl-1-hydroxyquinolin-4(1H)-one and other secondary metabolites by methyltransferases from mycobacteria (PMID 33064871).
  - 3-Bromo-2-heptyl-1-hydroxy-4(1H)-quinolinone + S-Adenosyl-L-methionine => 3-Bromo-2-heptyl-1-methoxy-4(1H)-quinolinone + H+ + S-Adenosyl-L-homocysteine